# HRC (histidine rich calcium binding protein)

Organism: Homo sapiens
Source: PhosphoSitePlus regulatory sites

Modified sites with a known effect (1):
- S96 phosphorylation: EKEDEDVsKEYGHLL | function: molecular association, regulation | protein binding: SERCA2 (induced); TRDN (induced) | PMID 28784772

Protein type: Calcium-binding; Contractile
UniProt: P23327
